Automatic matches of the figure's words to Homo sapiens gene names (unchecked): BBC3, BAX, LPA, BCL2L1

Caption: Schematic representation of p53 signaling in response to anticancer drug treatment and radiation therapy in crypt cells of the small intestine and action sites of 3 molecules (PFT, DFMO, and LPA). In response to DNA damage, p53 accumulation leads to the activation of three pathways involved in (1) apoptosis, (2) cell cycle arrest, and (3) DNA repair. The transcriptional activity of p53 increases the expression levels of proteins responsible for the three pathways, such as p21 and Bax. The cytosol function of p53 also directly induces the MOMP. PFT-α inhibits the transcriptional activity of p53 [], whereas PFT-µ binds p53 to attenuate the binding affinity of anti-apoptotic proteins, such as Bcl-XL[]. DFMO increases the expression of p21 but inhibits that of Bax []. LPA blocks the translocation of Bax from cytosol to mitochondria [], accelerates the protein degradation of pro-apoptotic Siva-1 [,], and increases the protein expression of Bcl-XL[]. The effect of LPA on p21 in response to DNA damage is currently unknown. In some conditions, such as high-dose radiation for cancer treatment, blocking p53 (such as in p53 KO mice) in crypts of the small intestine leads to mitotic catastrophe, a type of cell death occurring during mitosis, as a result of DNA damage []. Inhibiting the p53-mediated p21 pathway is a major mechanism responsible for mitotic catastrophe in cells with unrepaired DNA. The p53-mediated cell cycle arrest pathway is hypothesized to offer cells a time window to process DNA repair in response to DNA damage. The numbers within parentheses indicate the sources of these findings. Detailed mechanisms related to apoptosis have been reviewed elsewhere [-].
Paper: Role of p53 in Anticancer Drug Treatment- and Radiation-Induced Injury in Normal Small Intestine. Shi Jin. Cancer Biol Med. 2012 Mar;9(1):1-8. PMC3643648, Figure 2
Pathway figure: Schematic representation of p53 signaling in response to anticancer drug treatment and radiation therapy in crypt cells of the small intestine and action sites of 3 molecules (PFT, DFMO, and LPA)
